Target: DEPDC5+NPRL2+NPRL3
Organism: Homo sapiens
Identifier: complex of O75140_Q12980_Q8WTW4

Regulation collected from pathway and interaction resources:
- MIOS+SEC13+SEH1L+WDR24+WDR59 complex inhibits DEPDC5+NPRL2+NPRL3 [SIGNOR; PMID 23723238]

Intercellular roles and location: intracellular